# hsa-miR-631

Organism: Homo sapiens
Source: miRTarBase
Content: experimentally tested microRNA to target interactions; genes are those of the organism named

Repressed targets with strong evidence (4):
- E2F2 (E2F transcription factor 2): Luciferase reporter assay, Western blotting, qRT-PCR (site ACTCCAACCTCTGCCTCCCAGGTTC); PMID 35353027
- SULT1A1 (sulfotransferase family 1A member 1): Luciferase reporter assay, qRT-PCR, Western blot; PMID 20881232
- UBE2C (ubiquitin conjugating enzyme E2 C): Luciferase reporter assay; PMID 28000886
- ZAP70 (zeta chain of T cell receptor associated protein kinase 70): Luciferase reporter assay, qRT-PCR, Western blot (site ccctgacattggagcctgggc, ccctgacattggagcgacccg); PMID 26620225

Weak evidence from HITS-CLIP, PMID 19536157 (1):
- SYTL4 (synaptotagmin like 4)

Weak evidence from HITS-CLIP, PMID 23313552 (3):
KITLG, MIDN, SUMO2

Weak evidence from HITS-CLIP, PMID 23706177 (1):
- F2RL2 (coagulation factor II thrombin receptor like 2)

Weak evidence from HITS-CLIP, PMID 23824327 (4):
ANO6, SLC38A5, TGFB2, ZNF689

Weak evidence from HITS-CLIP, PMID 27418678 (1):
SMAD4

Weak evidence from PAR-CLIP, PMID 20371350 (3):
TOR3A, HNRNPAB, CKAP2L

Weak evidence from PAR-CLIP, PMID 21572407 (5):
- ZNF526 (zinc finger protein 526)
- MAT2A (methionine adenosyltransferase 2A)
- PABPC1 (poly(A) binding protein cytoplasmic 1)
- ANKRD27 (ankyrin repeat domain 27)
- ZNF449 (zinc finger protein 449)

Weak evidence from PAR-CLIP, PMID 22012620 (3):
- ARL8B (ARF like GTPase 8B)
- PDZD8 (PDZ domain containing 8)
- SFMBT2 (Scm like with four mbt domains 2)

Weak evidence from PAR-CLIP, PMID 22100165 (2):
- ZNRF3 (zinc and ring finger 3)
- LRWD1 (leucine rich repeats and WD repeat domain containing 1)

Weak evidence from PAR-CLIP, PMID 22291592 (1):
PARVA

Weak evidence from PAR-CLIP, PMID 23446348 (3):
WBP2, MTRNR2L4, CEBPG

Weak evidence from PAR-CLIP, PMID 23592263 (9):
ATG9A, GPRC5A, RNASEK, SCD, SYNCRIP, TBC1D19, TMEM239, WDCP, ZER1

Weak evidence from PAR-CLIP, PMID 24398324 (1):
BTG2

Weak evidence from PAR-CLIP, PMID 26701625 (7):
- ADM2 (adrenomedullin 2)
- GMEB2 (glucocorticoid modulatory element binding protein 2)
- HRK (harakiri, BCL2 interacting protein)
- MAFG (MAF bZIP transcription factor G)
- PABPN1 (poly(A) binding protein nuclear 1)
- SLC7A5 (solute carrier family 7 member 5)
- WDR45B (WD repeat domain 45B)

Weak evidence from PAR-CLIP, PMID 27292025 (4):
CDC34, ITGA3, MTRNR2L11, YWHAB
